Regulon: DVUA0100 regulon
Species: Desulfovibrio vulgaris str. Miyazaki F
Database: RegPrecise 3
Regulator family: Fis
Regulator locus tag: DvMF_2411
Regulog: DVUA0100 - Desulfovibrionales
Regulator type: Transcription factor
Regulation mode: activator
Size: 34 genes in 3 operons
Method: comparative genomics reconstruction; positions are relative to the first gene's start codon

Regulated operons:
Operon DvMF_2419-DvMF_2418-DvMF_2417-DvMF_2416-sctV-invX-escT-DvMF_2412-DvMF_2411-DvMF_2410
  Sites: GGCAACGACCTTGCC at -437 (score 4.2); TCCAACAACGTTAGC at -422 (score 4.8); GACAATGATGTTGCA at -402 (score 4.1); GTCAACCGTTTTGCC at -177 (score 4.1)
  DvMF_2419: Type III secretion outermembrane contact sensing protein (YopN,Yop4b,LcrE) / Type III secretion outermembrane negative regulator of secretion (TyeA)
  DvMF_2418: Type III secretion chaperone SycN
  DvMF_2417: hypothetical protein
  DvMF_2416: Chaperone protein YscY (Yop proteins translocation protein Y)
  sctV (DvMF_2415): Type III secretion inner membrane channel protein (LcrD,HrcV,EscV,SsaV)
  invX (DvMF_2414): Type III secretion inner membrane protein (YscS,homologous to flagellar export components)
  escT (DvMF_2413): Type III secretion inner membrane protein (YscT,HrcT,SpaR,EscT,EpaR1,homologous to flagellar export components)
  DvMF_2412: Type III secretion inner membrane protein (YscU,SpaS,EscU,HrcU,SsaU, homologous to flagellar export components)
  DvMF_2411: transcriptional regulator containing GAF, AAA-type ATPase, and DNA binding domains
  DvMF_2410: protein serine/threonine phosphatase
Operon DvMF_2406
  Site: GCCAACACTGTTGGC at -301 (score 5.7)
  DvMF_2406: hypothetical protein
Operon DvMF_2420-DvMF_2421-DvMF_2422-DvMF_2423-DvMF_2424-DvMF_2425-yscC-DvMF_2427-DvMF_2428-DvMF_2429-DvMF_2430-DvMF_2431-escJ-DvMF_2433-sctL-sctN-DvMF_2436-DvMF_2437-DvMF_2438-yscR-DvMF_2440-rsbW-slt
  Site: GCTAACGTTGTTGGA at -154 (score 4.8)
  DvMF_2420: hypothetical protein
  DvMF_2421: hypothetical protein
  DvMF_2422: Type III secretion chaperone protein for YopD (SycD)
  DvMF_2423: Type III secretion host injection protein (YopB)
  DvMF_2424: Type III secretion host injection and negative regulator protein (YopD)
  DvMF_2425: Tir chaperone family protein
  yscC (DvMF_2426): Type III secretion outermembrane pore forming protein (YscC,MxiD,HrcC, InvG)
  DvMF_2427: Type III secretion inner membrane protein (YscD,homologous to flagellar export components)
  DvMF_2428: hypothetical protein
  DvMF_2429: Type III secretion system protein, YscF family
  DvMF_2430: hypothetical protein
  DvMF_2431: hypothetical protein
  escJ (DvMF_2432): Type III secretion bridge between inner and outermembrane lipoprotein (YscJ,HrcJ,EscJ, PscJ)
  DvMF_2433: hypothetical protein
  sctL (DvMF_2434): Type III secretion cytoplasmic protein (YscL)
  sctN (DvMF_2435): Type III secretion cytoplasmic ATP synthase (EC 3.6.3.14, YscN,SpaL,MxiB,HrcN,EscN)
  DvMF_2436: Type III secretion spans bacterial envelope protein (YscO)
  DvMF_2437: HpaP protein; Type III secretion protein (YscP)
  DvMF_2438: Type III secretion inner membrane protein (YscQ,homologous to flagellar export components)
  yscR (DvMF_2439): Type III secretion inner membrane protein (YscR,SpaR,HrcR,EscR,homologous to flagellar export components)
  DvMF_2440: anti-sigma F factor antagonist (spoIIAA-2); anti sigma b factor antagonist RsbV
  rsbW (DvMF_2441): putative anti-sigma regulatory factor, serine/threonine protein kinase
  slt (DvMF_2442): transglycosylase, SLT family
